2-O-acetyl-1-O-hexadecyl-sn-glycero-3-phosphocholine
Type: small molecule
Organism: Homo sapiens
Identifier: CHEBI:44811

Targets:
2-O-acetyl-1-O-hexadecyl-sn-glycero-3-phosphocholine (small molecule) up-regulates the activity of PTAFR by chemical activation. PMID 31160049